Reaction: 4,6-Dideoxy-4-oxo-dTDP-D-glucose <-> H2O + dTDP 1-ester with (6R)-5,6-dihydro-4-hydroxy-6-methyl-5-oxo-2H-pyran (SABIO-RK)